Type: synthetic organic

Targets:
1. GPR119 [Gpr119] (agonist; pEC50 7.5; rat; PMID 21444206)
2. GPR119 [GPR119] (agonist; pEC50 8.6; human; PMID 21444206)

Ligand: APD668